MNXR178273: RXN-8198.c

Reaction: UNKNOWN = (6E)-8-hydroxygeraniol
Not balanced or not checked.
Compounds:
- UNKNOWN (MNXM1104964; seedM:cpd28297)
- (6E)-8-hydroxygeraniol (MNXM1107746; chebi:64235), C10H18O2, charge 0, SMILES C/C(=C\CC/C(C)=C/CO)CO

The same reaction in each source database:
- ModelSEED rxn28395 (RXN-8198.c): 8-Hydroxygeraniol = UNKNOWN
